MNXR204927: reaction in the MetaNetX namespace

Reaction: GMP + D-Mannose 1-phosphate + 2 H(+) = GDP-alpha-D-mannose + H2O
Mass and charge balanced.
Compounds:
- GMP (MNXM1101285; chebi:58115), C10H12N5O8P, charge -2, SMILES NC1=NC2=C(N=CN2[C@@H]2O[C@H](COP(=O)([O-])[O-])[C@@H](O)[C@H]2O)C(=O)N1
- D-Mannose 1-phosphate (MNXM1560677; vmhM:man1p), C6H11O9P, charge -2, SMILES O=P([O-])([O-])OC1O[C@@H](CO)[C@H](O)[C@@H](O)[C@H]1O
- H(+) (MNXM1; mnx:PROTON), H, charge 1, SMILES [H+]
- GDP-alpha-D-mannose (MNXM1104188; chebi:57527), C16H23N5O16P2, charge -2, SMILES NC1=NC2=C(N=CN2[C@@H]2O[C@H](COP(=O)([O-])OP(=O)([O-])O[C@H]3O[C@H](CO)[C@@H](O)[C@H](O)[C@@H]3O)[C@@H](O)[C@H]2O)C(=O)N1
- H2O (WATER; mnx:WATER), H2O, charge 0, SMILES [H]O[H]

The same reaction in each source database:
- VMH GDPMNP: Water + GDP-alpha-D-mannose(2-) => 2 h + GMP + D-Mannose 1-phosphate
